Gene cluster studied by experiment.
Organism: Bacillus subtilis subsp. subtilis
Genome: NZ_CP034484.1, 3496872-3504872
Loci: ganB- ganA- ganQ- ganP- ganS- ganR (EJJ34_18635-EJJ34_18660)
Evidence: fitness contribution assay, insertion sequencing
PMID: 28617843

Genes in order:

EJJ34_RS18630 (ganB), 1-1290 (-): CAZyme, GH53
EJJ34_RS18635 (ganA), 1370-3433 (-): CAZyme, GH42
EJJ34_RS18640 (ganQ), 3452-4303 (-): transporter, TC 3.A.1.1.2
EJJ34_RS18645 (ganP), 4307-5563 (-): transporter, TC 3.A.1.1.2
EJJ34_RS18650 (ganS), 5603-6868 (-): transporter, TC 3.A.1.1.2
EJJ34_RS18655 (ganR), 7009-8001 (-): transcription factor, LacI,DBD-SUPERFAMILY + 0044558

Name of this entry: galactan degradation locus of Bacillus subtilis subsp. subtilis (PUL0323).